Organism: Escherichia coli K-12 MG1655
Source: EcoCyc 27.1

Reaction steps:
1. D-fructuronate + H+ + NADH <=> NAD+ + D-mannonate (EC 1.1.1.57)
   enzyme: D-mannonate oxidoreductase, encoded by uxuB (b4323); activated by Mg2+, Mn2+, Zn2+, Ca2+; inhibited by p-chloromercuribenzoate (noncompetitive), NAD+ (competitive), ATP (competitive); Km D-fructuronate 1000 µM, D-mannonate 1700 µM, D-mannonate 1800 µM, NADH 30 µM, D-mannonate 780 µM, NAD+ 200 µM, D-fructuronate 500 µM; evidence: experimental, PMID 14401695, 4402996, 4351435, 195622, 15358357. Note: The optimal pH for fructuronate reduction is 6.3, while the optimal pH for the reverse reaction, oxidation of mannonate, is 8.4. NADPH can substitute for NADH; the Km is 700 µM [PMID 4402996].
2. D-mannonate => H2O + 2-dehydro-3-deoxy-D-gluconate (EC 4.2.1.8)
   enzyme: D-mannonate dehydratase, encoded by uxuA (b4322); activated by D-galacturonate, D-tagaturonate, Fe2+, D-glucuronate, D-altronate, Mn2+; inhibited by D-sorbitol (competitive), D-mannitol (competitive), glucuronamide (noncompetitive), mannonic amide (noncompetitive), D-gluconate (competitive), o-phenanthroline, p-chloromercuribenzoate; Km D-mannonate 20000 µM, D-mannonate 4790 µM; evidence: experimental, PMID 4581499, 3038546, 6759855, 22796868. Note: Inactivation of the enzyme by p-chloromercuribenzoate was reported by [PMID 4581499], but no inhibition was seen by [PMID 3038546].  The enzyme was first partially purified from E. coli W [PMID 13831814].
3. 2-dehydro-3-deoxy-D-gluconate + ATP => H+ + 2-dehydro-3-deoxy-D-gluconate 6-phosphate + ADP (EC 2.7.1.178, 2.7.1.45)
   enzyme: 2-dehydro-3-deoxygluconokinase, encoded by kdgK (b3526); cofactors: Mn2+; Km 2-dehydro-3-deoxy-D-gluconate 1000 µM; evidence: experimental, PMID 13813474, 4944816. Note: Although the enzyme is most active with Mn2+ as a cofactor, it can also operate with Mg2+ or Co2+ [PMID 13813474, 4944816].
4. 2-dehydro-3-deoxy-D-gluconate 6-phosphate => D-glyceraldehyde 3-phosphate + pyruvate (EC 4.1.2.55, 4.1.2.14)
   enzyme: 2-keto-3-deoxygluconate 6-phosphate aldolase, encoded by eda (b1850); inhibited by D-glyceraldehyde 3-phosphate (competitive), D-gluconate 6-phosphate (competitive); Km 2-dehydro-3-deoxy-D-gluconate 6-phosphate 350 µM; kcat 2-dehydro-3-deoxy-D-gluconate 6-phosphate 283.8 /s; evidence: experimental, PMID 11094340, 4936448. Note: Physiologically, the KDPG aldolase activity of KHG/KDPG aldolase proceeds in the aldol cleavage direction of the pathways shown here. KDPG is a toxic metabolite [PMID 9503620]. In vitro, KDPG aldolase catalyzes a reversible reaction (aldol cleavage/aldol condensation). In the aldol condensation direction, KDPG aldolase activity is highly specific for aldehyde substrates with a D-configuration at C2 [PMID 11094340].

Genes (4): uxuB, uxuA, kdgK, eda

Pathway name: D-fructuronate degradation

Identifier: PWY-7242
Pathway class: Sugar Acids Degradation
Part of: superpathway of β-D-glucuronosides degradation
Linked pathways: D-fructuronate -> β-D-glucuronide and D-glucuronate degradation; pyruvate -> pyruvate decarboxylation to acetyl CoA I; D-glyceraldehyde 3-phosphate -> glycolysis I (from glucose 6-phosphate)

Summary:
Multiple degradation pathways lead to the metabolite D-fructuronate. One group of such pathways is the degradation of glucuronate-containing polymers such as a glucuronoxylan. These pathways contain a step for the removal of D-glucuronate residues, which are then converted to D-fructuronate by the action of EC 5.3.1.12 [PMID 13794771].

D-fructuronate is converted in three steps (dehydrogenation, dehydration, and phosphorylation) to 2-dehydro-3-deoxy-D-gluconate 6-phosphate, which is then cleaved by EC 4.1.2.14 to form the central metabolites pyruvate and D-glyceraldehyde 3-phosphate, leading to the TCA cycle and glycolysis (the last two steps are known as the semi-phosphorylative Entner-Doudoroff pathway).
